Molybdopterin biosynthesis in Cupriavidus pinatubonensis (strain JMP 134 / LMG 1197) (Cupriavidus necator (strain JMP 134))

Class: Cofactor biosynthesis

Member: Cyclic pyranopterin monophosphate synthase, gene moaC (Reut_A0540), UniProt Q475L1, EC 4.6.1.17
  (8S)-3',8-cyclo-7,8-dihydroguanosine 5'-triphosphate = cyclic pyranopterin phosphate + diphosphate [RHEA:49580]
  Evidence for the pathway: by sequence model
